kahweol acetate
organism not stated, Comparative Toxicogenomics Database, MeSH C046438

Interactions in context:
- BCL2 protein inhibits the reaction [[TNFSF10 protein co-treated with kahweol acetate] results in increased cleavage of PARP1 protein] (PMID 20403343)
- BCL2 protein results in decreased susceptibility to [TNFSF10 protein co-treated with kahweol acetate] (PMID 20403343)
- CFLAR protein results in decreased susceptibility to [TNFSF10 protein co-treated with kahweol acetate] (PMID 20403343)
